Data on one enzyme class from the literature (BRENDA) (part 5 of 11)
Reaction: cellobiose + acceptor = cellobiono-1,5-lactone + reduced acceptor
kcat in Athelia rolfsii: 5 s-1 for cellobiose (electron acceptor 2,6-dimethoxy-1,4-benzoquinone) [Baminger 2001]; 15 s-1 for cellobiose (electron acceptor 2,6-dimethyl-1,4-benzoquinone) [Baminger 2001]; 17 s-1 for alpha-lactose [Baminger 2001]; 18 s-1 for cellobiose (electron acceptors methylene blue or methylene green) [Baminger 2001]; 23 s-1 for cellobiose (electron acceptor 3,5-di-tert-butyl-1,2-benzoquinone) [Baminger 2001]; 24 s-1 for cellotetraose [Baminger 2001]; 24 s-1 for cellopentaose [Baminger 2001]; 24 s-1 for cellobiose (electron acceptor meldola blue) [Baminger 2001]; 26 s-1 for lactose [Baminger 2001, Tasca 2008b]; 26 s-1 for cellotriose [Baminger 2001]; 27 s-1 for cellobiose [Baminger 2001]; 27 s-1 for xylobiose [Baminger 2001]; 27 s-1 for thiocellobiose [Baminger 2001]; 27 s-1 for cellobiose (electron acceptor 2,2'-azino-di-(3-ethyl-benzthiazolin-6-sulfonic acid) cation radical) [Baminger 2001]; 30 s-1 for cellobiose (2,6-dichloroindophenpl or 1,4-benzoquinone as electron acceptor) [Baminger 2001]; 34 s-1 for cellobiose (electron acceptor cytochrome c from horseheart) [Baminger 2001]; 37 s-1 for cellobiose (electron acceptor K3Fe(CN)6) [Baminger 2001]; 0.9 s-1 for beta-D-glucopyranosyl-(1->4)-2-azido-2-deoxy-D-glucopyranose (at pH 4.5 and 30°C) [Mulla 2013]; 9.1 s-1 for beta-D-glucopyranosyl-(1->4)-6-azido-6-deoxy-D-glucopyranose (at pH 4.5 and 30°C) [Mulla 2013]; 17.7 s-1 for 6'-azido-6'-deoxy-beta-D-glucopyranosyl-(1->4)-D-glucopyranose (at pH 4.5 and 30°C) [Mulla 2013]; 27 s-1 for cellobiose (at pH 4.5 and 30°C) [Mulla 2013]
kcat/KM in Athelia rolfsii: 0.53 mM-1 s-1 for beta-D-glucopyranosyl-(1->4)-2-azido-2-deoxy-D-glucopyranose (at pH 4.5 and 30°C) [Mulla 2013]; 5.14 mM-1 s-1 for beta-D-glucopyranosyl-(1->4)-6-azido-6-deoxy-D-glucopyranose (at pH 4.5 and 30°C) [Mulla 2013]; 24.6 mM-1 s-1 for 6'-azido-6'-deoxy-beta-D-glucopyranosyl-(1->4)-D-glucopyranose (at pH 4.5 and 30°C) [Mulla 2013]; 206 mM-1 s-1 for cellobiose (at pH 4.5 and 30°C) [Mulla 2013]
Specific activity in Athelia rolfsii: 26.9 µmol/min/mg [Sadana 1985, Sadana 1988]; 63 µmol/min/mg (electron acceptor 2,6-dichloroindophenol) [Baminger 2001]; 66 µmol/min/mg (electron acceptor cytochrome c) [Baminger 2001]; 23.4 µmol/min/mg [Maischberger 2008]; 63 µmol/min/mg [Tasca 2008b]
Localisation in Athelia rolfsii: extracellular (bound to mycelium from which it is released into the extracellular medium) [Sadana 1985]; extracellular [Henriksson 2000, Baminger 2001]
Source tissue in Athelia rolfsii: culture filtrate [Sadana 1985]; culture medium (bound to mycelium from which it is released into the extracellular medium) [Sadana 1985]; culture medium [Sadana 1988, Henriksson 2000, Baminger 2001]; mycelium [Fischer 2014]
Post-translational modification in Athelia rolfsii: glycoprotein (8.9% carbohydrate) [Sadana 1985, Sadana 1988]; glycoprotein [Zamocky 2006, Tasca 2008b]
Subunits in Athelia rolfsii: monomer (1 * 64500, SDS-PAGE) [Sadana 1985]; monomer (1 * 110000, SDS-PAGE) [Baminger 2001]; monomer [Zamocky 2006]; dimer (2 * 60000, SDS-PAGE) [Rabinovich 2007]; monomer (1 * 60000, SDS-PAGE) [Rabinovich 2007]
Molecular weight in Athelia rolfsii: 63100 Da (gel permeation) [Sadana 1985]; 64500 Da (1 * 64500, SDS-PAGE) [Sadana 1985]; 101000 Da (MALDI-MS) [Baminger 2001]; 110000 Da (1 * 110000, SDS-PAGE) [Baminger 2001]; 126000 Da (native PAGE) [Baminger 2001]; 101000 Da [Zamocky 2006]; 60000 Da (2 * 60000, SDS-PAGE) [Rabinovich 2007]; 60000 Da (1 * 60000, SDS-PAGE) [Rabinovich 2007]; 101000 Da (15/20% glycosylation) [Tasca 2008b]
pH optimum in Athelia rolfsii: 6.3-6.4 [Sadana 1985, Sadana 1988]; 2.7-5 (depends on electron acceptor) [Baminger 2001]; 4 [Zamocky 2006]; 4 (electron acceptor: 2,6-dichloroindophenol) [Tasca 2008b]
Temperature optimum in Athelia rolfsii: 37 °C [Sadana 1985, Sadana 1988]; 25 °C [Zamocky 2006]
pI in Athelia rolfsii: 4.2 [Zamocky 2006]
pH stability in Athelia rolfsii: 4.5-5 (most stable at) [Sadana 1985, Sadana 1988]; 5.7 (at 35°C, enzyme loses 50% of its initial activity after 10 min at pH 2.2, stability optimum shifts to 5.0 at 46°C with a half-life of 12 h) [Baminger 2001]
Thermal stability in Athelia rolfsii: 70 °C (10 min, 86% loss of activity) [Sadana 1985]; 100 °C (2 min, complete loss of activity) [Sadana 1985]
Stability in Athelia rolfsii: stable to repeated freezing and thawing [Sadana 1985, Sadana 1988]; the enzyme contains a protease-sensitive linker region, can be cleaved by endogenous proteases into a catalytically active flavin fragement and an inactive haem domain. Cleavage can be prevented by using increased concentrations of peptone or certain amino acids such as Val or Leu [Ludwig 2003]; glucose and lactulose have a high lyoprotective effect while loss of enzyme activity is high (77%) when using no additives [Fischer 2014]
Storage in Athelia rolfsii: -15°C, pH 4.5 [Sadana 1985, Sadana 1988]
Purification in Athelia rolfsii: DEAE sepharose, Resource PHE [Baminger 2001]; ammonium sulfate precipitation, Q Sepharose column chromatography, and hydrophobic interaction chromatography [Fischer 2014]
Application in Athelia rolfsii: analysis (enzyme is used in highly selective amperometric biosensors) [Henriksson 2000]; synthesis (the enzyme contains a protease-sensitive linker region, can be cleaved by endogenous proteases into a catalytically active flavin fragment and an inactive haem domain. Cleavage can be prevented by using increased concentrations of peptone or certain amino acids such as Val or Leu. These concentrations of up to 80 g peptone per l are not realistic for large scale-fermentations. Yet high levels of the enzyme produced under these conditions should stimulate both basic studies on the enzyme and studies on potential technological applications, e.g. for biosensors, bioremediation, or biocatalysis) [Ludwig 2003]; biotechnology (biosensors with a cellulosic carrier containing self-assembled nanocomposites of CDH and other enzymes allow the determination of 100 nm dopamine) [Rabinovich 2007]
Natural substrates and products in Humicola insolens: cellobiose + acceptor -> cellobiono-1,5-lactone + reduced acceptor [Zamocky 2006]; lactose + acceptor -> 4-O-(beta-D-galactopyranosyl)-D-glucono-1,5-lactone + reduced acceptor [Zamocky 2006]; maltose + acceptor -> 4-O-(alpha-D-glucopyranosyl)-D-glucono-1,5-lactone + reduced acceptor [Zamocky 2006]
Substrates and products in Humicola insolens: cellobiose + 2,6-dichlorophenolindophenol <=> cellobiono-1,5-lactone + reduced 2,6-dichlorophenolindophenol [Schou 1998a]; cellobiose + acceptor -> cellobiono-1,5-lactone + reduced acceptor (electron acceptors: 2,6-dichlorophenolindophenol, benzoquinone, ferricyanide, cytochrome c, methylene blue, O2) [Schou 1998a]; cellopentaose + acceptor -> cellopentaono-1,5-lactone + reduced acceptor [Schou 1998a]; cellotetraose + acceptor -> cellotetrono-1,5-lactone + reduced acceptor [Schou 1998a]; cellotriose + acceptor -> cellotriono-1,5-lactone + reduced acceptor [Schou 1998a]; lactose + acceptor -> 4-O-(beta-D-galactopyranosyl)-D-glucono-1,5-lactone + reduced acceptor [Schou 1998a]; maltose + acceptor -> 4-O-(alpha-D-glucopyranosyl)-D-glucono-1,5-lactone + reduced acceptor [Schou 1998a]; xylobiose + acceptor -> 4-O-beta-D-xylopyranosyl-D-xylono-1,5-lactone + reduced acceptor [Schou 1998a]; cellobiose + acceptor -> cellobiono-1,5-lactone + reduced acceptor [Henriksson 2000, Scheiblbrandner 2020]; lactose + 2,6-dichlorophenol indophenol -> 4-O-(beta-D-galactopyranosyl)-D-glucono-1,5-lactone + reduced 2,6-dichlorophenol indophenol [Schulz 2012]; lactose + cytochrome c -> 4-O-(beta-D-galactopyranosyl)-D-glucono-1,5-lactone + reduced cytochrome c [Schulz 2012, Schou 1998b, Jensen 2019]; cellobiose + 2,6-dichloroindophenol -> cellobiono-1,5-lactone + reduced 2,6-dichloroindophenol [Schou 1998b]; cellopentaose + 2,6-dichlorophenolindophenol -> cellopentono-1,5-lactone + reduced 2,6-dichlorophenolindophenol [Schou 1998b]; cellotetraose + acceptor -> cellotetraono-1,5-lactone + reduced acceptor [Schou 1998b]; cellotriose + 2,6-dichlorophenol indophenol -> cellotriono-1,5-lactone + reduced 2,6-dichlorophenol indophenol [Schou 1998b]; lactose + methylene blue -> 4-O-(beta-D-galactopyranosyl)-D-glucono-1,5-lactone + reduced methylene blue [Schou 1998b]; maltose + benzoquinone -> maltono-1,5-lactone + benzoquinol [Schou 1998b]; possible electron acceptors are 2,6-dichlorophenolindophenol, methylene blue, 3,5-di-t-butyl-1,2-benzoquinone, potassium ferricyanide, cytochrome c and molecular oxygen [Schou 1998b]; xylobiose + ferricyanide -> 4-O-beta-D-xylopyranosyl-D-xylono-1,5-lactone + ferrocyanide [Schou 1998b]; cellobiose + cytochrome c -> cellobiono-1,5-lactone + reduced cytochrome c [Jensen 2019]; D-glucose + cytochrome c -> D-glucono-1,5-lactone + reduced cytochrome c [Jensen 2019]; maltose + cytochrome c -> 4-O-(alpha-D-glucopyranosido)-D-glucono-1,5-lactone + reduced cytochrome c [Jensen 2019]
Cofactors in Humicola insolens: FAD [Schou 1998a, Schou 1998b]; heme b [Schou 1998a]; FAD (one dinucleotide per CDH molecule, also 6-hydroxy-FAD) [Zamocky 2006]; heme (protoporphyrin IX, protoheme IX, heme b, one heme per CDH molecule) [Zamocky 2006]; cytochrome b [Schou 1998b]; FAD (flavocytochrome. Electrochemical methods are used to study the redox potentials of the FAD and the heme b cofactors) [Scheiblbrandner 2020]; heme b (flavocytochrome. Electrochemical methods are used to study the redox potentials of the FAD and the heme b cofactors) [Scheiblbrandner 2020]
Metals and ions in Humicola insolens: Ca2+ (the enzyme shows a 4fold increase in catalytic current at up to 100 mM Ca2+. There is a positive effect of metal cations, particularly Ca2+, on the electron transfer between the dehydrogenase domain and the cytochrome domain) [Schulz 2012]
KM in Humicola insolens: 0.011 mM for cellobiose [Schou 1998a]; 0.012 mM for ferricyanide [Schou 1998a]; 0.017 mM for cellopentaose [Schou 1998a]; 0.019 mM for cellotriose [Schou 1998a]; 0.021 mM for cellotetraose [Schou 1998a]; 0.026 mM for 2,6-dichlorphenolindophenol [Schou 1998a]; 0.051 mM for lactose [Schou 1998a]; 0.093 mM for cytochrome c [Schou 1998a]; 0.132 mM for benzoquinone [Schou 1998a]; 7.1 mM for xylobiose [Schou 1998a]; 11 mM for maltose [Schou 1998a]; 0.011 mM for cellobiose (review, different references) [Zamocky 2006]; 0.034 mM for cellobiose (review, different references) [Zamocky 2006]; 0.051 mM for lactose (review, different references) [Zamocky 2006]; 11 mM for maltose (review, different references) [Zamocky 2006]; 0.011 mM for cellobiose (pH 7.5, 40°C) [Schou 1998b]; 0.012 mM for ferricyanide (pH 7.5, 40°C) [Schou 1998b]; 0.017 mM for cellopentaose (pH 7.5, 40°C) [Schou 1998b]; 0.019 mM for cellotriose (pH 7.5, 40°C) [Schou 1998b]; 0.021 mM for cellotetraose (pH 7.5, 40°C) [Schou 1998b]; 0.026 mM for 2,6-dichlorophenolindophenol (pH 7.5, 40°C) [Schou 1998b]; 0.051 mM for lactose (pH 7.5, 40°C) [Schou 1998b]; 0.093 mM for cytochrome c (pH 7.5, 40°C) [Schou 1998b]; 0.132 mM for benzoquinone (pH 7.5, 40°C) [Schou 1998b]; 7.1 mM for xylobiose (pH 7.5, 40°C) [Schou 1998b]; 11 mM for maltose (pH 7.5, 40°C) [Schou 1998b]; 0.0038 mM for cellobiose (pH 7.5, 25°C, wild-type enzyme) [Jensen 2019]; 0.0205 mM for lactose (pH 7.5, 25°C, wild-type enzyme) [Jensen 2019]; 0.28 mM for cellobiose (pH 7.5, 25°C, mutant enzyme C285Y) [Jensen 2019]; 1.14 mM for lactose (pH 7.5, 25°C, mutant enzyme C285Y) [Jensen 2019]; 2 mM for maltose (pH 7.5, 25°C, wild-type enzyme) [Jensen 2019]; 5.2 mM for D-glucose (pH 7.5, 25°C, mutant enzyme C285Y) [Jensen 2019]; 27.8 mM for D-glucose (pH 7.5, 25°C, wild-type enzyme) [Jensen 2019]; 81 mM for maltose (pH 7.5, 25°C, mutant enzyme C285Y) [Jensen 2019]
kcat in Humicola insolens: 0.118 s-1 for xylobiose [Schou 1998a]; 1.2 s-1 for maltose [Schou 1998a]; 3 s-1 for xylobiose [Schou 1998a]; 12 s-1 for cellotriose [Schou 1998a]; 12 s-1 for cellotetraose [Schou 1998a]; 12 s-1 for cellopentaose [Schou 1998a]; 14 s-1 for cellobiose [Schou 1998a]; 14 s-1 for lactose [Schou 1998a]; 14 s-1 for ferricyanide [Schou 1998a]; 17 s-1 for 2,6-dichlorphenolindophenol [Schou 1998a]; 21 s-1 for benzoquinone [Schou 1998a]; 27 s-1 for cytochrome c [Schou 1998a]; 1.2 s-1 for maltose (pH 7.5, 40°C) [Schou 1998b]; 3 s-1 for xylobiose (pH 7.5, 40°C) [Schou 1998b]; 12 s-1 for cellotriose (pH 7.5, 40°C) [Schou 1998b]; 12 s-1 for cellotetraose (pH 7.5, 40°C) [Schou 1998b]; 12 s-1 for cellopentaose (pH 7.5, 40°C) [Schou 1998b]; 14 s-1 for cellobiose (pH 7.5, 40°C) [Schou 1998b]; 14 s-1 for lactose (pH 7.5, 40°C) [Schou 1998b]; 14 s-1 for ferricyanide (pH 7.5, 40°C) [Schou 1998b]; 17 s-1 for 2,6-dichlorophenolindophenol (pH 7.5, 40°C) [Schou 1998b]; 21 s-1 for benzoquinone (pH 7.5, 40°C) [Schou 1998b]; 27 s-1 for cytochrome c (pH 7.5, 40°C) [Schou 1998b]; 0.053 s-1 for maltose (pH 7.5, 25°C, wild-type enzyme) [Jensen 2019]; 0.14 s-1 for maltose (pH 7.5, 25°C, mutant enzyme C285Y) [Jensen 2019]; 0.23 s-1 for D-glucose (pH 7.5, 25°C, wild-type enzyme) [Jensen 2019]; 0.26 s-1 for cellobiose (pH 7.5, 25°C, wild-type enzyme) [Jensen 2019]; 0.29 s-1 for D-glucose (pH 7.5, 25°C, mutant enzyme C285Y) [Jensen 2019]; 0.33 s-1 for lactose (pH 7.5, 25°C, wild-type enzyme) [Jensen 2019]; 0.44 s-1 for cellobiose (pH 7.5, 25°C, mutant enzyme C285Y) [Jensen 2019]; 0.5 s-1 for lactose (pH 7.5, 25°C, mutant enzyme C285Y) [Jensen 2019]
kcat/KM in Humicola insolens: 0.0017 mM-1 s-1 for maltose (pH 7.5, 25°C, mutant enzyme C285Y) [Jensen 2019]; 0.0083 mM-1 s-1 for D-glucose (pH 7.5, 25°C, wild-type enzyme) [Jensen 2019]; 0.0265 mM-1 s-1 for maltose (pH 7.5, 25°C, wild-type enzyme) [Jensen 2019]; 0.0558 mM-1 s-1 for D-glucose (pH 7.5, 25°C, mutant enzyme C285Y) [Jensen 2019]; 0.44 mM-1 s-1 for lactose (pH 7.5, 25°C, mutant enzyme C285Y) [Jensen 2019]; 1.6 mM-1 s-1 for cellobiose (pH 7.5, 25°C, mutant enzyme C285Y) [Jensen 2019]; 16.1 mM-1 s-1 for lactose (pH 7.5, 25°C, wild-type enzyme) [Jensen 2019]; 68.4 mM-1 s-1 for cellobiose (pH 7.5, 25°C, wild-type enzyme) [Jensen 2019]
Specific activity in Humicola insolens: 4409 µmol/min/mg [Schou 1998a]; 4409 µmol/min/mg (pH 7.5, 40°C) [Schou 1998b]
Localisation in Humicola insolens: extracellular [Schou 1998a, Henriksson 2000, Schulz 2012, Schou 1998b, Jensen 2019]
Post-translational modification in Humicola insolens: glycoprotein [Zamocky 2006]; glycoprotein (glycoprotein with a total sugar content of 2%) [Schou 1998b]
Variants in Humicola insolens: C285Y (mutation causes a 5.6time decrease in KM for glucose and a decreased affinity for the other disaccharides. Overall catalytic efficiency increases 6.7times as compared to the wild type enzyme) [Jensen 2019]
Subunits in Humicola insolens: monomer (1 * 92000, SDS-PAGE) [Schou 1998a, Schou 1998b]; monomer [Zamocky 2006]
Molecular weight in Humicola insolens: 92000 Da (gel filtration) [Schou 1998a, Schou 1998b]; 92000 Da [Zamocky 2006]
pH optimum in Humicola insolens: 4 (methylen blue as electron acceptor) [Schou 1998a]; 7 (2,6-dichlorophenolindophenol as electron acceptor) [Schou 1998a]; 7 (3,5-di-tert-butyl-1,2-benzoquinone as electron acceptor) [Schou 1998a]; 7-9 (cytochrome c as electron acceptor) [Schou 1998a]; 9 (ferricyanide as electron acceptor) [Schou 1998a]; 7 (review, different references) [Zamocky 2006]; 7.5 (review, different references) [Zamocky 2006]; pH-optima for the oxidation vary remarkably depending on the electron acceptor [Schou 1998b]; 4 (acceptor methylene blue) [Schou 1998b]; 7 (acceptor 2,6-dichloroindophenol) [Schou 1998b]; 7.4 [Jensen 2019]
Temperature optimum in Humicola insolens: 65 °C (sharp drop above) [Schou 1998a]; 40 °C [Zamocky 2006]; 65 °C [Schou 1998b]
pI in Humicola insolens: 4 [Zamocky 2006]; 4 (isoelectric focusing) [Schou 1998b]
Cloning in Humicola insolens: expression in Aspergillus oryzae [Jensen 2019]
Purification in Humicola insolens: arginine sepharose, S-sepharose, HPQ-sepharose, Superdex [Schou 1998a]
Application in Humicola insolens: analysis (enzyme is used in highly selective amperometric biosensors) [Henriksson 2000]; biofuel production (application in enzymatic fuel cells is limited by their relatively low activity with this substrate) [Jensen 2019]
Natural substrates and products in Thermothelomyces fergusii: cellobiose + acceptor -> cellobiono-1,5-lactone + reduced acceptor [Zamocky 2006]; D-glucose + acceptor -> D-glucono-1,5-lactone + reduced acceptor [Harreither 2012a]
Substrates and products in Thermothelomyces fergusii: cellobiose + 2,6-dichloroindophenol -> cellobiono-1,5-lactone + reduced 2,6-dichloroindophenol [Harreither 2011]; D-glucose + 2,6-dichloroindophenol -> D-glucono-1,5-lactone + reduced 2,6-dichloroindophenol [Harreither 2011]; lactose + 2,6-dichloroindophenol -> 4-O-(beta-D-galactopyranosyl)-D-glucono-1,5-lactone + reduced 2,6-dichloroindophenol [Harreither 2011]; lactose + cytochrome c -> 4-O-(beta-D-galactopyranosyl)-D-glucono-1,5-lactone + reduced cytochrome c [Harreither 2011, Jensen 2019]; maltose + oxidized 2,6-dichlorophenolindophenol -> 4-O-(alpha-D-glucopyranosido)-D-glucono-1,5-lactone + reduced 2,6-dichlorophenolindophenol [Harreither 2011]; cellobiose + cytochrome c -> cellobiono-1,5-lactone + reduced cytochrome c [Harreither 2012b, Jensen 2019]; D-glucose + 2,6-dichlorophenol indophenol -> D-glucono-1,5-lactone + reduced 2,6-dichlorophenol indophenol [Harreither 2012b]; lactose + 2,6-dichlorophenol indophenol -> 4-O-(beta-D-galactopyranosyl)-D-glucono-1,5-lactone + reduced 2,6-dichlorophenol indophenol [Harreither 2012b]; maltose + oxidized 2,6-dichlorophenolindophenol -> ? + reduced 2,6-dichlorophenolindophenol [Harreither 2012b]; cellobiose + 2,6-dichlorophenolindophenol -> cellobiono-1,5-lactone + reduced 2,6-dichlorophenolindophenol [Ma 2017]; cellobiose + ferricytochrome c -> cellobiono-1,5-lactone + ferrocytochrome c [Ma 2017]; cellobiose + acceptor -> cellobiono-1,5-lactone + reduced acceptor [Scheiblbrandner 2020]; D-glucose + cytochrome c -> D-glucono-1,5-lactone + reduced cytochrome c [Jensen 2019]; maltose + cytochrome c -> 4-O-(alpha-D-glucopyranosido)-D-glucono-1,5-lactone + reduced cytochrome c [Jensen 2019]
Cofactors in Thermothelomyces fergusii: FAD (one dinucleotide per CDH molecule) [Zamocky 2006]; heme (protoporphyrin IX, protoheme IX, heme b, one heme per CDH molecule) [Zamocky 2006]; FAD [Harreither 2012a, Harreither 2012b]; heme b [Harreither 2012a, Harreither 2012b]; FAD (flavocytochrome. Electrochemical methods are used to study the redox potentials of the FAD and the heme b cofactors) [Scheiblbrandner 2020]; heme b (flavocytochrome. Electrochemical methods are used to study the redox potentials of the FAD and the heme b cofactors) [Scheiblbrandner 2020]
KM in Thermothelomyces fergusii: 0.14 mM for cellobiose (at pH 5.0 and 30°C) [Harreither 2011]; 0.2 mM for lactose (at pH 5.0 and 30°C) [Harreither 2011]; 2.2 mM for maltose (at pH 5.0 and 30°C) [Harreither 2011]; 120 mM for D-glucose (at pH 5.0 and 30°C) [Harreither 2011]; 0.003 mM for cellobiose (at pH 7.5 and 30°C) [Harreither 2012b]; 0.0046 mM for cytochrome c (at pH 7.5 and 30°C) [Harreither 2012b]; 0.014 mM for lactose (at pH 7.5 and 30°C) [Harreither 2012b]; 0.0698 mM for 2,6-dichlorophenol indophenol (at pH 5.0 and 30°C) [Harreither 2012b]; 2.4 mM for maltose (at pH 7.5 and 30°C) [Harreither 2012b]; 21 mM for D-glucose (at pH 7.5 and 30°C) [Harreither 2012b]; 0.081 mM for cellobiose (recombinant enzyme from Pichia pastoris, with ferricytochrome c as cosubstrate, at pH 7.5 and 30°C) [Ma 2017]; 0.102 mM for cellobiose (recombinant enzyme from Aspergillus niger, with ferricytochrome c as cosubstrate, at pH 7.5 and 30°C) [Ma 2017]; 0.118 mM for cellobiose (recombinant enzyme from Trichoderma reesei, with ferricytochrome c as cosubstrate, at pH 7.5 and 30°C) [Ma 2017]; 0.349 mM for cellobiose (recombinant enzyme from Trichoderma reesei, with 2,6-dichlorophenolindophenol as cosubstrate, at pH 5.5 and 30°C) [Ma 2017]; 0.357 mM for cellobiose (recombinant enzyme from Aspergillus niger, with 2,6-dichlorophenolindophenol as cosubstrate, at pH 5.5 and 30°C) [Ma 2017]; 0.367 mM for cellobiose (recombinant enzyme from Escherichia coli, with 2,6-dichlorophenolindophenol as cosubstrate, at pH 5.5 and 30°C) [Ma 2017]; 0.373 mM for cellobiose (recombinant enzyme from Pichia pastoris, with 2,6-dichlorophenolindophenol as cosubstrate, at pH 5.5 and 30°C) [Ma 2017]; 0.0078 mM for cellobiose (pH 7.5, 25°C, wild-type enzyme) [Jensen 2019]; 0.036 mM for lactose (pH 7.5, 25°C, wild-type enzyme) [Jensen 2019]; 0.06 mM for cellobiose (pH 7.5, 25°C, mutant enzyme C291Y) [Jensen 2019]; 0.44 mM for lactose (pH 7.5, 25°C, mutant enzyme C291Y) [Jensen 2019]; 2.7 mM for maltose (pH 7.5, 25°C, wild-type enzyme) [Jensen 2019]; 9.3 mM for D-glucose (pH 7.5, 25°C, mutant enzyme C291Y) [Jensen 2019]; 22.8 mM for maltose (pH 7.5, 25°C, mutant enzyme C291Y) [Jensen 2019]; 88.2 mM for D-glucose (pH 7.5, 25°C, wild-type enzyme) [Jensen 2019]
kcat in Thermothelomyces fergusii: 1.8 s-1 for maltose (at pH 5.0 and 30°C) [Harreither 2011]; 13 s-1 for cellobiose (at pH 5.0 and 30°C) [Harreither 2011]; 24.7 s-1 for lactose (at pH 5.0 and 30°C) [Harreither 2011]; 25.6 s-1 for D-glucose (at pH 5.0 and 30°C) [Harreither 2011]; 5 s-1 for maltose (at pH 7.5 and 30°C) [Harreither 2012b]; 10 s-1 for D-glucose (at pH 7.5 and 30°C) [Harreither 2012b]; 10.9 s-1 for lactose (at pH 7.5 and 30°C) [Harreither 2012b]; 11.8 s-1 for cellobiose (at pH 7.5 and 30°C) [Harreither 2012b]; 21.4 s-1 for cytochrome c (at pH 7.5 and 30°C) [Harreither 2012b]; 53.8 s-1 for 2,6-dichlorophenol indophenol (at pH 5.0 and 30°C) [Harreither 2012b]; 2.6 s-1 for cellobiose (recombinant enzyme from Pichia pastoris, with ferricytochrome c as cosubstrate, at pH 7.5 and 30°C) [Ma 2017]; 7.6 s-1 for cellobiose (recombinant enzyme from Aspergillus niger, with ferricytochrome c as cosubstrate, at pH 7.5 and 30°C) [Ma 2017]; 7.9 s-1 for cellobiose (recombinant enzyme from Trichoderma reesei, with ferricytochrome c as cosubstrate, at pH 7.5 and 30°C) [Ma 2017]; 8.1 s-1 for cellobiose (recombinant enzyme from Pichia pastoris, with 2,6-dichlorophenolindophenol as cosubstrate, at pH 5.5 and 30°C) [Ma 2017]; 13.3 s-1 for cellobiose (recombinant enzyme from Aspergillus niger, with 2,6-dichlorophenolindophenol as cosubstrate, at pH 5.5 and 30°C) [Ma 2017]; 15.2 s-1 for cellobiose (recombinant enzyme from Trichoderma reesei, with 2,6-dichlorophenolindophenol as cosubstrate, at pH 5.5 and 30°C) [Ma 2017]; 15.5 s-1 for cellobiose (recombinant enzyme from Escherichia coli, with 2,6-dichlorophenolindophenol as cosubstrate, at pH 5.5 and 30°C) [Ma 2017]; 0.4 s-1 for maltose (pH 7.5, 25°C, wild-type enzyme) [Jensen 2019]; 0.4 s-1 for maltose (pH 7.5, 25°C, mutant enzyme C291Y) [Jensen 2019]; 2 s-1 for cellobiose (pH 7.5, 25°C, wild-type enzyme) [Jensen 2019]; 2.2 s-1 for D-glucose (pH 7.5, 25°C, wild-type enzyme) [Jensen 2019]; 2.3 s-1 for lactose (pH 7.5, 25°C, wild-type enzyme) [Jensen 2019]; 2.36 s-1 for lactose (pH 7.5, 25°C, mutant enzyme C291Y) [Jensen 2019]; 2.44 s-1 for cellobiose (pH 7.5, 25°C, mutant enzyme C291Y) [Jensen 2019]; 3.3 s-1 for D-glucose (pH 7.5, 25°C, mutant enzyme C291Y) [Jensen 2019]
kcat/KM in Thermothelomyces fergusii: 0.215 mM-1 s-1 for D-glucose (at pH 5.0 and 30°C) [Harreither 2011]; 0.82 mM-1 s-1 for maltose (at pH 5.0 and 30°C) [Harreither 2011]; 93 mM-1 s-1 for cellobiose (at pH 5.0 and 30°C) [Harreither 2011]; 124 mM-1 s-1 for lactose (at pH 5.0 and 30°C) [Harreither 2011]; 0.048 mM-1 s-1 for D-glucose (at pH 7.5 and 30°C) [Harreither 2012b]; 0.208 mM-1 s-1 for maltose (at pH 7.5 and 30°C) [Harreither 2012b]; 220 mM-1 s-1 for 2,6-dichlorophenol indophenol (at pH 5.0 and 30°C) [Harreither 2012b]; 780 mM-1 s-1 for lactose (at pH 7.5 and 30°C) [Harreither 2012b]; 3100 mM-1 s-1 for cytochrome c (at pH 7.5 and 30°C) [Harreither 2012b]; 4000 mM-1 s-1 for cellobiose (at pH 7.5 and 30°C) [Harreither 2012b]; 22 mM-1 s-1 for cellobiose (recombinant enzyme from Pichia pastoris, with 2,6-dichlorophenolindophenol as cosubstrate, at pH 5.5 and 30°C) [Ma 2017]; 32 mM-1 s-1 for cellobiose (recombinant enzyme from Pichia pastoris, with ferricytochrome c as cosubstrate, at pH 7.5 and 30°C) [Ma 2017]; 37 mM-1 s-1 for cellobiose (recombinant enzyme from Aspergillus niger, with 2,6-dichlorophenolindophenol as cosubstrate, at pH 5.5 and 30°C) [Ma 2017]; 42 mM-1 s-1 for cellobiose (recombinant enzyme from Escherichia coli, with 2,6-dichlorophenolindophenol as cosubstrate, at pH 5.5 and 30°C) [Ma 2017]; 44 mM-1 s-1 for cellobiose (recombinant enzyme from Trichoderma reesei, with 2,6-dichlorophenolindophenol as cosubstrate, at pH 5.5 and 30°C) [Ma 2017]; 67 mM-1 s-1 for cellobiose (recombinant enzyme from Trichoderma reesei, with ferricytochrome c as cosubstrate, at pH 7.5 and 30°C) [Ma 2017]; 74 mM-1 s-1 for cellobiose (recombinant enzyme from Aspergillus niger, with ferricytochrome c as cosubstrate, at pH 7.5 and 30°C) [Ma 2017]; 0.0175 mM-1 s-1 for maltose (pH 7.5, 25°C, mutant enzyme C291Y) [Jensen 2019]; 0.025 mM-1 s-1 for D-glucose (pH 7.5, 25°C, wild-type enzyme) [Jensen 2019]; 0.148 mM-1 s-1 for maltose (pH 7.5, 25°C, wild-type enzyme) [Jensen 2019]; 0.355 mM-1 s-1 for D-glucose (pH 7.5, 25°C, mutant enzyme C291Y) [Jensen 2019]; 5.4 mM-1 s-1 for lactose (pH 7.5, 25°C, mutant enzyme C291Y) [Jensen 2019]; 40.6 mM-1 s-1 for cellobiose (pH 7.5, 25°C, mutant enzyme C291Y) [Jensen 2019]; 63.8 mM-1 s-1 for lactose (pH 7.5, 25°C, wild-type enzyme) [Jensen 2019]; 256 mM-1 s-1 for cellobiose (pH 7.5, 25°C, wild-type enzyme) [Jensen 2019]
Specific activity in Thermothelomyces fergusii: 8.9 µmol/min/mg (after 7.3fold purification, at pH 4.0 and 37°C) [Harreither 2011]; 17.8 µmol/min/mg (after 7.3fold purification, at pH 5.0 and 37°C) [Harreither 2011]
Localisation in Thermothelomyces fergusii: extracellular [Jensen 2019]
Post-translational modification in Thermothelomyces fergusii: glycoprotein [Zamocky 2006, Ma 2017]
Variants in Thermothelomyces fergusii: C291Y (mutation causes a 8.3times decrease in KM for glucose and a decreased affinity for the other disaccharides) [Jensen 2019]
Subunits in Thermothelomyces fergusii: monomer [Zamocky 2006]; x * 85000, SDS-PAGE [Harreither 2011]; x * 81840, calculated from amino acid sequence [Harreither 2011]; x * 53000, SDS-PAGE [Ma 2017]
Molecular weight in Thermothelomyces fergusii: 81840 Da (x * 81840, calculated from amino acid sequence) [Harreither 2011]; 85000 Da (x * 85000, SDS-PAGE) [Harreither 2011]; 53000 Da (x * 53000, SDS-PAGE) [Ma 2017]
pH optimum in Thermothelomyces fergusii: 5 [Harreither 2011]; 7.4 [Jensen 2019]
pI in Thermothelomyces fergusii: 3.8 (isoelectric focusing) [Harreither 2011]; 4.6 (calculated from amino acid sequence) [Harreither 2011]
Cloning in Thermothelomyces fergusii: expressed in Pichia pastoris [Harreither 2012a]; expressed in Escherichia coli Pichia pastoris, Aspergillus niger, and Trichoderma reesei [Ma 2017]; expression in Pichia pastoris X-33 cells [Jensen 2019]
Purification in Thermothelomyces fergusii: DEAE-Sepharose column chromatography and phenyl-Source column chromatography [Harreither 2011]; IMAC, phenyl Sepharose column chromatography, and QSource column chromatography, [Ma 2017]
Application in Thermothelomyces fergusii: biotechnology (class II cellobiose dehydrogenases are potential candidates for glucose biosensors and biofuel cell anodes) [Harreither 2012b]; biofuel production (application in enzymatic fuel cells is limited by their relatively low activity with this substrate) [Jensen 2019]

Enzyme: EC 1.1.99.18: cellobiose dehydrogenase (acceptor).
Names used in Athelia rolfsii: Cdh [Ludwig 2003, Zamocky 2006, Fischer 2014, Mulla 2013, Scheiblbrandner 2020]; cellobiose dehydrogenase [Zamocky 2006, Maischberger 2008, Tasca 2008b]; cellobiose oxidase [Zamocky 2006]; cellobiose:(acceptor) 1-oxidoreductase [Zamocky 2006, Maischberger 2008]; cellobiose:quinone oxidoreductase [Zamocky 2006]; cellobiose dehydrogenase (CDH) [Rabinovich 2007]; DCHsr [Rabinovich 2007]
Protein in Humicola insolens: soft-rot thermophilic fungus [Schou 1998a]; studied in [Henriksson 2000, Schulz 2012, Schou 1998b]; Q9P8H5 (Ascomycete) [Zamocky 2006]; Q9P8H5 [Scheiblbrandner 2020, Jensen 2019]
Names used in Humicola insolens: Cdh [Zamocky 2006, Schulz 2012, Scheiblbrandner 2020, Jensen 2019]; cellobiose dehydrogenase [Zamocky 2006]; cellobiose oxidase [Zamocky 2006]; cellobiose:(acceptor) 1-oxidoreductase [Zamocky 2006]; cellobiose:quinone oxidoreductase [Zamocky 2006]
Protein in Thermothelomyces fergusii: Ascomycete [Zamocky 2006]; studied in [Harreither 2011, Harreither 2012a, Harreither 2012b, Ma 2017]; cdhIIB (E7D6B9) [Scheiblbrandner 2020, Jensen 2019]
Names used in Thermothelomyces fergusii: Cdh [Zamocky 2006, Harreither 2011, Harreither 2012a, Harreither 2012b, Ma 2017, Scheiblbrandner 2020, Jensen 2019]; cellobiose dehydrogenase [Zamocky 2006]; cellobiose oxidase [Zamocky 2006]; cellobiose:(acceptor) 1-oxidoreductase [Zamocky 2006]; cellobiose:quinone oxidoreductase [Zamocky 2006]

References:
[Sadana 1985] Sadana, J.C.; Patil, R.V. The purification and properties of cellobiose dehydrogenase from Sclerotium rolfsii and its role in cellulolysis (1985), J. Gen. Microbiol., 131, 1917-1923.
[Sadana 1988] Sadana, J.C.; Patil, R.V. Cellobiose dehydrogenase from Sclerotium rolfsii (1988), Methods Enzymol., 160, 448-454.
[Schou 1998a] Schou, C.; Christensen, M.H.; Schulein, M. Characterization of a cellobiose dehydrogenase from Humicola insolens (1998), Biochem. J., 330, 565-571.
[Henriksson 2000] Henriksson, G.; Johansson, G.; Pettersson, G. A critical review of cellobiose dehydrogenase (2000), J. Biotechnol., 10, 93-113.
[Baminger 2001] Baminger, U.; Subramaniam, S.S.; Renganathan, V.; Halterich, d. Purification and characterization of cellobiose dehydrogenase from the plant pathogen Sclerotium (Athelia) rolfsii (2001), Appl. Environ. Microbiol., 67, 1766-1774.
[Ludwig 2003] Ludwig, R.; Haltrich, D. Optimisation of cellobiose dehydrogenase production by the fungus Sclerotium (Athelia) rolfsii (2003), Appl. Microbiol. Biotechnol., 61, 32-39.
[Zamocky 2006] Zamocky, M.; Ludwig, R.; Peterbauer, C.; Hallberg, B.M.; Divne, C.; Nicholls, P.; Haltrich, D. Cellobiose dehydrogenase--a flavocytochrome from wood-degrading, phytopathogenic and saprotropic fungi (2006), Curr. Protein Pept. Sci., 7, 255-280.
[Rabinovich 2007] Rabinovich, M.L.; Vasilchenko, L.G.; Karapetyan, K.N.; Shumakovich, G.P.; Yershevich, O.P.; Ludwig, R.; Haltrich, D.; Hadar, Y.; Kozlov, Y.P.; Yaropolov, A.I. Application of cellulose-based self-assembled tri-enzyme system in a pseudo-reagent-less biosensor for biogenic catecholamine detection (2007), Biotechnol. J., 2, 546-558.
[Maischberger 2008] Maischberger, T.; Nguyen, T.H.; Sukyai, P.; Kittl, R.; Riva, S.; Ludwig, R.; Haltrich, D. Production of lactose-free galacto-oligosaccharide mixtures: comparison of two cellobiose dehydrogenases for the selective oxidation of lactose to lactobionic acid (2008), Carbohydr. Res., 343, 2140-2147.
[Tasca 2008b] Tasca, F.; Gorton, L.; Harreither, W.; Haltrich, D.; Ludwig, R.; Nöll, G. Direct electron transfer at cellobiose dehydrogenase modified anodes for biofuel cells (2008), J. Phys. Chem. C Nanomater. Interfaces, 112, 9956-9961.
[Harreither 2011] Harreither, W.; Sygmund, C.; Augustin, M.; Narciso, M.; Rabinovich, M.L.; Gorton, L.; Haltrich, D.; Ludwig, R. Catalytic properties and classification of cellobiose dehydrogenases from Ascomycetes (2011), Appl. Environ. Microbiol., 77, 1804-1815.
[Harreither 2012a] Harreither, W.; Felice, A.K.; Paukner, R.; Gorton, L.; Ludwig, R.; Sygmund, C. Recombinantly produced cellobiose dehydrogenase from Corynascus thermophilus for glucose biosensors and biofuel cells (2012), Biotechnol. J., 7, 1359-1366.
[Schulz 2012] Schulz, C.; Ludwig, R.; Micheelsen, P.; Silow, M.; Toscano, M.; Gorton, L. Enhancement of enzymatic activity and catalytic current of cellobiose dehydrogenase by calcium ions (2012), Electrochem. Commun., 17, 71-74.
[Harreither 2012b] Harreither, W.; Nicholls, P.; Sygmund, C.; Gorton, L.; Ludwig, R. Investigation of the pH-dependent electron transfer mechanism of ascomycetous class II cellobiose dehydrogenases on electrodes (2012), Langmuir, 28, 6714-6723.
[Fischer 2014] Fischer, C.; Krause, A.; Kleinschmidt, T. Optimization of production, purification and lyophilisation of cellobiose dehydrogenase by Sclerotium rolfsii (2014), BMC Biotechnol., 14, 97.
[Mulla 2013] Mulla, D.; Kracher, D.; Ludwig, R.; Nagy, G.; Grandits, M.; Holzer, W.; Saber, Y.; Gabra, N.; Viernstein, H.; Unger, F.M. Azido derivatives of cellobiose: oxidation at C1 with cellobiose dehydrogenase from Sclerotium rolfsii (2013), Carbohydr. Res., 382, 86-94.
[Ma 2017] Ma, S.; Preims, M.; Piumi, F.; Kappel, L.; Seiboth, B.; Record, E.; Kracher, D.; Ludwig, R. Molecular and catalytic properties of fungal extracellular cellobiose dehydrogenase produced in prokaryotic and eukaryotic expression systems (2017), Microb. Cell Fact., 16, 37.
[Schou 1998b] Schou, C.; Christensen, M.; Schülein, M. Characterization of a cellobiose dehydrogenase from Humicola insolens (1998), Biochem. J., 330, 565-571 .
[Scheiblbrandner 2020] Scheiblbrandner, S.; Ludwig, R. Cellobiose dehydrogenase Bioelectrochemical insights and applications (2020), Bioelectrochemistry, 131, 107345 .
[Jensen 2019] Jensen, U.; Mohammad-Beigi, H.; Shipovskov, S.; Sutherland, D.; Ferapontova, E. Activation of cellobiose dehydrogenase bioelectrocatalysis by carbon nanoparticles (2019), ChemElectroChem, 6, 5032-5040 .